SNX8 (sorting nexin 8)
Signalling relations curated in SPIKE. Organism: Homo sapiens.

Interacts with: FYN [PMID 17474147]; ABL1 [PMID 17474147]; PIK3R1 [PMID 17474147]; NCK1 [PMID 17474147]